Organism: Hahella chejuensis (strain KCTC 2396)

Sub-pathway: D-glyceraldehyde 3-phosphate and glycerone phosphate from D-glucose
Step 2 of 4: Glucose-6-phosphate isomerase, gene pgi (HCH_06266), UniProt Q2S8W1, EC 5.3.1.9
  alpha-D-glucose 6-phosphate = beta-D-fructose 6-phosphate [RHEA:11816]
  Location: Cytoplasm
  Function: Catalyzes the reversible isomerization of glucose-6-phosphate to fructose-6-phosphate.
  Evidence for the pathway: by sequence model

Sub-pathway: D-glyceraldehyde 3-phosphate from glycerone phosphate
Step 1 of 1: Triosephosphate isomerase, gene tpiA (HCH_01235), UniProt Q2SML7, EC 5.3.1.1
  D-glyceraldehyde 3-phosphate = dihydroxyacetone phosphate [RHEA:18585]
  Location: Cytoplasm
  Function: Involved in the gluconeogenesis. Catalyzes stereospecifically the conversion of dihydroxyacetone phosphate (DHAP) to D-glyceraldehyde-3-phosphate (G3P).
  Evidence for the pathway: by sequence model

Sub-pathway: pyruvate from D-glyceraldehyde 3-phosphate
Step 2 of 5: Phosphoglycerate kinase, gene pgk (HCH_01537), UniProt Q2SLS9, EC 2.7.2.3
  (2R)-3-phosphoglycerate + ATP = (2R)-3-phospho-glyceroyl phosphate + ADP [RHEA:14801]
  Location: Cytoplasm
  Evidence for the pathway: by sequence model
Step 3 of 5: 2,3-bisphosphoglycerate-independent phosphoglycerate mutase, gene gpmI (HCH_01352), UniProt Q2SMA7, EC 5.4.2.12
  (2R)-2-phosphoglycerate = (2R)-3-phosphoglycerate [RHEA:15901]
  Cofactors: Mn(2+)
  Evidence for the pathway: by sequence model
Step 4 of 5: Enolase, gene eno (HCH_01867), UniProt Q2SKX0, EC 4.2.1.11
  (2R)-2-phosphoglycerate = phosphoenolpyruvate + H2O [RHEA:10164]
  Cofactors: Mg(2+)
  Location: Cytoplasm. Secreted. Cell surface
  Function: Catalyzes the reversible conversion of 2-phosphoglycerate (2-PG) into phosphoenolpyruvate (PEP). It is essential for the degradation of carbohydrates via glycolysis.
  Evidence for the pathway: by sequence model

Pathway: glycolysis (carbohydrate degradation) in Hahella chejuensis (strain KCTC 2396).
